UMP biosynthesis via de novo pathway in Mycobacterium avium (strain 104)

Class: Pyrimidine metabolism

Sub-pathway: (S)-dihydroorotate from bicarbonate
Step 2 of 3: Aspartate carbamoyltransferase catalytic subunit, gene pyrB (MAV_3393), UniProt A0QI37, EC 2.1.3.2
  carbamoyl phosphate + L-aspartate = N-carbamoyl-L-aspartate + phosphate + H(+) [RHEA:20013]
  Evidence for the pathway: by sequence model

Sub-pathway: UMP from orotate
Step 1 of 2: Orotate phosphoribosyltransferase, gene pyrE (MAV_4790), UniProt A0QLX9, EC 2.4.2.10
  orotidine 5'-phosphate + diphosphate = orotate + 5-phospho-alpha-D-ribose 1-diphosphate [RHEA:10380]
  Cofactors: Mg(2+)
  Function: Catalyzes the transfer of a ribosyl phosphate group from 5-phosphoribose 1-diphosphate to orotate, leading to the formation of orotidine monophosphate (OMP).
  Evidence for the pathway: by sequence model
Step 2 of 2: Orotidine 5'-phosphate decarboxylase, gene pyrF (MAV_3388), UniProt A0QI32, EC 4.1.1.23
  orotidine 5'-phosphate + H(+) = UMP + CO2 [RHEA:11596]
  Evidence for the pathway: by sequence model
